Candidate Homo sapiens genes, from OCR of the figure and alias matching: WNT9B, WNT10A, CD44, WNT3, WNT5A, WNT6, WNT5B, WNT10B, WNT8A, WNT11, WNT2B, WNT3A, WNT9A, WNT2, WNT16, WNT7A, WNT7B, WNT4, WNT8B, WNT1

Caption: a The strategy of anti-CD44v6 therapy by blocking the interaction between HA and CD44v6. Furthermore, the soluble CD44v6 ectodomain is used for blocking HA binding, and the anti-CD44 mAb is used for blocking the HA-binding epitope on the CD44v6 ectodomain. In addition, the small fragment of HA (sHA) is able to inhibit the binding of HA to the CD44v6 ectodomain as well. b The strategy of anti-CD44v6 therapy by blocking the proximal membrane region encoded by the variant exon 6. Thus, the anti-CD44v6 mAb and CD44v6-specific peptide are available. c The strategy of anti-CD44v6 therapy by antagonizing the Wnt signaling pathway. Furthermore, the CD44v6 expression is driven by the activation of canonical Wnt (see ref. ). Selective inhibition of Wnt by using small-molecule compounds potently suppresses the CD44v6 production (see ref. ). d The strategy of anti-CD44v6 therapy by using shRNA or miRNA. Either miRNA or shRNA can effectively limit the CD44 gene expression, thus reducing the production of CD44v6 (see ref. ,)
Paper: CD44v6 engages in colorectal cancer progression. Lixin Ma, et al. Cell Death Dis. 2019 Jan;10(1):30. PMC6328617, F5
Pathway figure: CD44v6 engages in colorectal cancer progression.
